MNXR163548: CoB,CoM:ferredoxin oxidoreductase

Reaction: coenzyme M-coenzyme B heterodisulfide + 2 a reduced ferredoxin [iron-sulfur] cluster + 2 H(+) = 2 an oxidized ferredoxin [iron-sulfur] cluster + coenzyme M + coenzyme B
Mass and charge balanced.
Compounds:
- coenzyme M-coenzyme B heterodisulfide (MNXM1145; chebi:58411), C13H22NO10PS3, charge -4, SMILES C[C@@H](OP(=O)([O-])[O-])[C@H](NC(=O)CCCCCCSSCCS(=O)(=O)[O-])C(=O)[O-]
- a reduced ferredoxin [iron-sulfur] cluster (MNXM169; metacycM:Reduced-ferredoxins), Fe2S2*8, charge 1, SMILES [*][*][Fe+2]1([*][*])[S-2][Fe+3]([*][*])([*][*])[S-2]1
- H(+) (MNXM1; mnx:PROTON), H, charge 1, SMILES [H+]
- an oxidized ferredoxin [iron-sulfur] cluster (MNXM178; metacycM:Oxidized-ferredoxins), Fe2S2*8, charge 2, SMILES [*][*][Fe+3]1([*][*])[S-2][Fe+3]([*][*])([*][*])[S-2]1
- coenzyme M (MNXM399; chebi:58319), C2H5O3S2, charge -1, SMILES O=S(=O)([O-])CCS
- coenzyme B (MNXM921; chebi:58596), C11H19NO7PS, charge -3, SMILES C[C@@H](OP(=O)([O-])[O-])[C@H](NC(=O)CCCCCCS)C(=O)[O-]
EC numbers: 1.8.7.3 (ferredoxin:CoB-CoM heterodisulfide reductase)

The same reaction in each source database:
- KEGG R11931 (CoB,CoM:ferredoxin oxidoreductase): Coenzyme B + Coenzyme M + 2 Oxidized ferredoxin <=> Coenzyme M 7-mercaptoheptanoylthreonine-phosphate heterodisulfide + 2 Reduced ferredoxin + 2 H+
- MetaCyc RXN-18520: coenzyme B + coenzyme M + 2 an oxidized ferredoxin [iron-sulfur] cluster <=> CoB-CoM heterodisulfide + 2 a reduced ferredoxin [iron-sulfur] cluster + 2 H+
